Metabolic engineering for the production of isoprenoid-based biofuels in a prokaryotic host
Isoprenoid-Based Biofuels: Homologous Expression and Heterologous Expression in Prokaryotes. Suresh Chandra Phulara, et al. Appl Environ Microbiol. 2016 Oct 1;82(19):5730-5740. PMC5038050, FIG 1

Metabolic engineering for the production of isoprenoid-based biofuels in a prokaryotic host. Solid arrows indicate endogenous/homologous pathways/genes, and dashed arrows indicate heterologous pathways/genes in a prokaryotic host. EDP, Entner-Doudoroff pathway; PPP, pentose phosphate pathway; HMG-CoA, 3-hydroxy-3-methylglutaryl-CoA; MVA, mevalonate; G3P, glyceraldehyde-3-phosphate; DXP, deoxyxylulose-5-phosphate; MEP, 2-C-methylerythritol-4-phosphate; MECP, 2-C-methylerythritol-2,4-cyclodiphosphate; IPP, isoprenyl diphosphate; DMAPP, dimethylallyl diphosphate; GPP, geranyl pyrophosphate; FPP, farnesyl pyrophosphate; GPPS, geranyl pyrophosphate synthase; PS, pinene synthase; FS, farnesene synthase; BIS, bisabolene synthase.
